Halides (cpd27226) in ModelSEED biochemistry

MetaCyc Halides

Formed in:
- H2O + S-2-Haloacids <=> Halides + R-2-Hydroxyacids (rxn17387, EC 3.8.1.10)
- H2O + S-2-Haloacids <=> Halides + S-2-Hydroxyacids1 (rxn18914, EC 3.8.1.11)
- H2O + R-2-Haloacids <=> Halides + S-2-Hydroxyacids1 (rxn18915, EC 3.8.1.10)
- H2O + Haloacetates <=> Glycolate + Halides (rxn19881, EC 3.8.1.3)
- H2O + 1-Haloalkanes <=> Halides + Primary-Alcohols (rxn19882, EC 3.8.1.5)
- H2O + R-2-Haloacids <=> Halides + R-2-Hydroxyacids (rxn24143, EC 3.8.1.11)